MNXR146813: formaldehyde dehydrogenase

Reaction: NADH (MNXM10) + S-formylglutathione (MNXM741595) = hydroxymethylglutathione (MNXM726279) + NAD(+) (MNXM8)
Not balanced or not checked.
Compounds:
- NADH (MNXM10; chebi:57945), C21H27N7O14P2, charge -2, SMILES NC(=O)C1=CN([C@@H]2O[C@H](COP(=O)([O-])OP(=O)([O-])OC[C@H]3O[C@@H](N4C=NC5=C4N=CN=C5N)[C@H](O)[C@@H]3O)[C@@H](O)[C@H]2O)C=CC1
- S-formylglutathione (MNXM741595; chebi:57688), C11H16N3O7S, charge -1, SMILES [NH3+][C@@H](CCC(=O)N[C@@H](CSC=O)C(=O)NCC(=O)[O-])C(=O)[O-]
- hydroxymethylglutathione (MNXM726279; seedM:cpd15487)
- NAD(+) (MNXM8; chebi:57540), C21H26N7O14P2, charge -1, SMILES NC(=O)C1=CC=C[N+]([C@@H]2O[C@H](COP(=O)([O-])OP(=O)([O-])OC[C@H]3O[C@@H](N4C=NC5=C4N=CN=C5N)[C@H](O)[C@@H]3O)[C@@H](O)[C@H]2O)=C1

The same reaction in each source database:
- ModelSEED rxn08460 (formaldehyde dehydrogenase; FALDH2): NAD + hydroxymethylglutathione = NADH + H+ + S-Formylglutathione
